# Dihydrozeatin + UDP-glucose <=> Dihydrozeatin-O-glucoside + UDP
KEGG reaction R08076

Equation:
Dihydrozeatin + UDP-glucose <=> Dihydrozeatin-O-glucoside + UDP

Compounds:
UDP (C00015, C9H14N2O12P2)
UDP-glucose (C00029, C15H24N2O17P2)
Dihydrozeatin (C02029, C10H15N5O)
Dihydrozeatin-O-glucoside (C16448, C16H25N5O6)

Substrate-product pairs:
UDP / UDP-glucose (RC00005)
Dihydrozeatin / Dihydrozeatin-O-glucoside (RC00059)

Pathways:
Zeatin biosynthesis (map00908)
Biosynthesis of secondary metabolites (map01110)

Enzymes:
(EC 2.4.1.-)

Orthologs:
UDP-glucosyltransferase 73C (UGT73C, K13496): Arabidopsis UGT73C1, UGT73C2, AT2G36770, AT2G36780, DOGT1, UGT73C7
UDP-glucosyltransferase 85A (UGT85A, K23452): Arabidopsis UGT85A7, UGT85A2, UGT85A5, UGT85A3, UGT85A1, UGT85A4
